fringe
KEGG ortholog K05948
Symbol: FNG
EC: 2.4.1.222

Reactions catalysed
- UDP-N-acetyl-D-glucosamine + G13052 <=> UDP + G13053 (R09296)

Pathways
- Other types of O-glycan biosynthesis (map00514)
- Notch signaling pathway (map04330)
- Human papillomavirus infection (map05165)

Diseases
- Spondylocostal dysostosis (H00517)

Functional classification
- KEGG Orthology (KO) > Brite Hierarchies > Protein families: metabolism > Glycosyltransferases
- Enzymes > 2. Transferases > 2.4  Glycosyltransferases > 2.4.1  Hexosyltransferases > 2.4.1.222  O-fucosylpeptide 3-beta-N-acetylglucosaminyltransferase
- Glycosyltransferases > Glycan extension > O-Glycan
- Glycosyltransferase reactions [br08203.html] > N-Acetylglucosaminyltransferase reactions

Genes in model organisms
- Homo sapiens (human): LFNG, MFNG, RFNG
- Mus musculus (house mouse): Lfng, Mfng, Rfng
- Drosophila melanogaster (fruit fly): fng
- Rattus norvegicus (rat): Lfng, Mfng, Rfng
- Danio rerio (zebrafish): lfng, rfng, mfng

Cross-references
- CAZy: GT31

References
- Johnston SH et al. A family of mammalian Fringe genes implicated in boundary determination and the Notch pathway. Development 124:2245-54 (1997) PMID:9187150
